ASMT
Organism: Homo sapiens

Complexes listed under this subunit:
- Melatonin_byASMT: ASMT [CellChatDB, CellPhoneDB]